il 2 signaling pathway

Organism: Homo sapiens
Source: BioCarta (as imported by the Pathway Interaction Database) il2pathway

Steps (the source gives no order; links and order are inferred where one step's product is used by another):

1. Complex assembly
Equation: IL-2 (IL2) [extracellular region] + IL-2R-alpha/IL-2R-beta/IL-2R-gamma/JAK1/JAK3 -> IL-2/IL-2R-alpha/IL-2R-beta/IL-2R-gamma/JAK1/JAK3
Where:
  IL-2R-alpha/IL-2R-beta/IL-2R-gamma/JAK1/JAK3 = complex of IL-2R-alpha (IL2RA), JAK1, gamma-c (IL2RG), JAK3, IL-2R-beta (IL2RB)
  IL-2/IL-2R-alpha/IL-2R-beta/IL-2R-gamma/JAK1/JAK3 = complex of IL-2R-alpha (IL2RA), IL-2 (IL2), JAK1, gamma-c (IL2RG), JAK3, IL-2R-beta (IL2RB)
Next: step 2

2. Complex assembly
Equation: IL-2/IL-2R-alpha/IL-2R-beta/IL-2R-gamma/JAK1/JAK3 + SYK + LCK -> IL-2/IL-2R-alpha/IL-2R-beta/IL-2R-gamma/JAK1/JAK3/LCK/SYK
Where:
  IL-2/IL-2R-alpha/IL-2R-beta/IL-2R-gamma/JAK1/JAK3/LCK/SYK = complex of IL-2R-alpha (IL2RA), IL-2 (IL2), JAK1, SYK, LCK, gamma-c (IL2RG), JAK3, IL-2R-beta (IL2RB)
Next: step 3, step 7

3.
Equation: STAT5 -> STAT5 {active}
Enzyme or catalyst: IL-2/IL-2R-alpha/IL-2R-beta/IL-2R-gamma/JAK1/JAK3/LCK/SYK
Where:
  STAT5 = any of Stat5a, Stat5b
  STAT5 {active} = any of Stat5a, Stat5b
Next: step 4

4. Complex assembly
Equation: 2 STAT5 {active} -> STAT5/STAT5 {active, form 1} [cytoplasm]
Where:
  STAT5/STAT5 {active, form 1} = complex of 2 STAT5 {active}
Next: step 5

5. Transport
Equation: STAT5/STAT5 {active, form 1} [cytoplasm] -> STAT5/STAT5 {active, form 1} [nucleus]
Next: step 6

6. Gene expression
Activated by: STAT5/STAT5 {active, form 1} [nucleus]

7.
Equation: SHC/GRB2/SOS-1 -> SHC/GRB2/SOS-1 {active}
Enzyme or catalyst: IL-2/IL-2R-alpha/IL-2R-beta/IL-2R-gamma/JAK1/JAK3/LCK/SYK
Where:
  SHC/GRB2/SOS-1 = complex of GRB2, SHC (SHC1), Sos1
  SHC/GRB2/SOS-1 {active} = complex of GRB2, SHC (SHC1), Sos1
Next: step 8

8.
Equation: RAS (HRAS) + guanosine 5`-triphosphate -> RAS (HRAS) {active} + nucleoside diphosphate
Enzyme or catalyst: SHC/GRB2/SOS-1 {active}

Members (14): GRB2, HRAS, IL2, IL2RA, IL2RB, IL2RG, JAK1, JAK3, LCK, SHC1, SOS1, STAT5A, STAT5B, SYK